Candidate Homo sapiens genes, from OCR of the figure and alias matching: IRF8, TLR4, ATF3

Caption: Transcription factors (TFs) involved in the development and activation of macrophages. The Pioneer TFs involved in macrophage development include PU.1, C/EBPα and β, RUNX1, and IRF8. These TFs engage target sites in chromatin generating regions of open chromatin that enable rapid recruitment of TFs activated in response to external cues in differentiated cells. Microbial activation of macrophages initiates the inflammatory signaling pathway first resulting in translocation of TFs such as NFκB and IRFs from the cytosol to the nucleus rapidly activating the primary response genes (PRGs). PRGs are associated with poised RNA polymerase and possess histone tail modifications commonly found at the promoters of actively transcribed genes (H3K4me3 and H3K9ac). The final class of TFs include C/EBPδ and ATF3 that get induced after the PRGs and are critical for the induction and control of the secondary response genes (SRGs). The SRGs require chromatin remodeling mediated by the SWI–SNF complex. CEBPδ acts as an amplifier of NFκB signaling and is critical for SRG induction whereas ATF3 plays a role in negatively regulating the pathway enabling efficient termination of the inflammatory response.
Paper: Transcription of Inflammatory Genes: Long Noncoding RNA and Beyond. Susan Carpenter, et al. J Interferon Cytokine Res. 2015 Feb 1;35(2):79-88. PMC4312878, FIG. 1.
Pathway figure: Transcription of Inflammatory Genes: Long Noncoding RNA and Beyond
